EC 7.1.1.5: menaquinol oxidase (H+-transporting) (BRENDA)
BRENDA pathways: oxidative phosphorylation
MetaCyc pathways: D-lactate to cytochrome bo oxidase electron transfer; NADH to cytochrome bd oxidase electron transfer I; NADH to cytochrome bd oxidase electron transfer II; NADH to cytochrome bo oxidase electron transfer I; NADH to cytochrome bo oxidase electron transfer II; aerobic respiration III (alternative oxidase pathway); glycerol-3-phosphate to cytochrome bo oxidase electron transfer; proline to cytochrome bo oxidase electron transfer; pyruvate to cytochrome bd oxidase electron transfer; pyruvate to cytochrome bo oxidase electron transfer; succinate to cytochrome bd oxidase electron transfer; succinate to cytochrome bo oxidase electron transfer

Lemma, E.; Schagger, H.; Kroger, A. The menaquinol oxidase of Bacillus subtilis W23 (1993), Arch. Microbiol., 159, 574-578.
Organisms: Bacillus subtilis, Bacillus subtilis W23
Substrates and products: 2 2,3-dimethyl-1,4-naphthoquinol + O2 + n H+[side 1] -> 2 2,3-dimethyl-1,4-naphthoquinone + 2 H2O + n H+[side 2] (best substrate) [Bacillus subtilis, Bacillus subtilis W23]; duroquinol + O2 -> duroquinone + H2O [Bacillus subtilis, Bacillus subtilis W23]; ferricytochrome c + O2 -> ferrocytochrome c + H2O (low activity) [Bacillus subtilis, Bacillus subtilis W23]; menadiol + O2 + n H+[side 1] -> menadione + H2O + n H+[side 2] [Bacillus subtilis]; menaquinol + O2 -> menaquinone + H2O [Bacillus subtilis, Bacillus subtilis W23]; the enzyme does not oxidize 1,4-naphthoquinol, 2,3-dimethoxy-5-methyl-6-(n-nonyl)-1,4-benzoquinol, and 2,3-dimethoxy-5-methyl- 1,4-benzoquinol [Bacillus subtilis, Bacillus subtilis W23]
Cofactors: cytochrome (the isolated enzyme contains 0.0053 mM cytochrome aa 3 per gram of protein and negligible amounts of cytochrome b and c) [Bacillus subtilis]
Inhibitors (-): cyanide (more than 90% of activity is inhibited by 0.01 mM cyanide) [Bacillus subtilis]
Source tissue: culture condition:glucose-grown cell [Bacillus subtilis]; culture condition:succinate-grown cell [Bacillus subtilis]
Molecular weight: 36000 Da (the preparation consists of two major (57000 Da and 36000 Da) polypeptides) [Bacillus subtilis]; 57000 Da (the preparation consists of two major (57000 Da and 36000 Da) polypeptides) [Bacillus subtilis]
pH optimum: 7 [Bacillus subtilis]
Purification: DEAE-Sepharose column chromatography and chromatofocusing [Bacillus subtilis]
Names used: cytochrome aa3-600 oxidase [Bacillus subtilis]; cytochrome bd oxidase [Bacillus subtilis]

Lemma, E.; Simon, J.; Schagger, H.; Kroger, A. Properties of the menaquinol oxidase (Qox) and of qox deletion mutants of Bacillus subtilis (1995), Arch. Microbiol., 163, 432-438.
Organisms: Bacillus subtilis, Bacillus subtilis W23
Natural substrates and products: menaquinol + O2 -> menaquinone + H2O [Bacillus subtilis, Bacillus subtilis W23]
Substrates and products: 2 2,3-dimethyl-1,4-naphthoquinol + O2 + n H+[side 1] -> 2 2,3-dimethyl-1,4-naphthoquinone + 2 H2O + n H+[side 2] (best substrate) [Bacillus subtilis, Bacillus subtilis W23]; menadiol + O2 + n H+[side 1] -> menadione + H2O + n H+[side 2] [Bacillus subtilis, Bacillus subtilis W23]; no activity with 1,4-naphthoquinol, N,N,N',N'-tetramethyl-1,4-phenylenediamine plus ascorbate or reduced cytochrome c [Bacillus subtilis, Bacillus subtilis W23]
Cofactors: cytochrome (the enzyme contains 7 mol cytochrome aa 3 per g protein which corresponds to 2 mol heme A per mol enzyme) [Bacillus subtilis]
Inhibitors (-): 2-(n-heptyl)-4-hydroxyquinoline-N-oxide [Bacillus subtilis]; antimycin A (more than 10fold less effective than 2-(n-heptyl)-4-hydroxyquinoline-N-oxide, 39% residual activity at 0.01 mM) [Bacillus subtilis]; cyanide (47% residual activity at 0.5 mM) [Bacillus subtilis]; Myxothiazol (more than 10fold less effective than 2-(n-heptyl)-4-hydroxyquinoline-N-oxide, 45% residual activity at 0.01 mM) [Bacillus subtilis]; Stigmatellin (more than 10fold less effective than 2-(n-heptyl)-4-hydroxyquinoline-N-oxide, 39% residual activity at 0.01 mM) [Bacillus subtilis]
Localisation: membrane [Bacillus subtilis]
Source tissue: culture condition:glucose-grown cell [Bacillus subtilis]
Subunits: heterotetramer (1 * 33640 + 1 * 73834 + 1 * 22670 + 1 * 13686, subunits QoxA, QoxB, QoxC and QoxD, calculated from sequence of cDNA) [Bacillus subtilis]; heterotetramer (1 * 36000 + 1 * 54000 + 1 * 20000 + 1 * 15000, subunits QoxA, QoxB, QoxC and QoxD, SDS-PAGE) [Bacillus subtilis]
Molecular weight: 13686 Da (1 * 33640 + 1 * 73834 + 1 * 22670 + 1 * 13686, subunits QoxA, QoxB, QoxC and QoxD, calculated from sequence of cDNA) [Bacillus subtilis]; 15000 Da (1 * 36000 + 1 * 54000 + 1 * 20000 + 1 * 15000, subunits QoxA, QoxB, QoxC and QoxD, SDS-PAGE) [Bacillus subtilis]; 20000 Da (1 * 36000 + 1 * 54000 + 1 * 20000 + 1 * 15000, subunits QoxA, QoxB, QoxC and QoxD, SDS-PAGE) [Bacillus subtilis]; 22670 Da (1 * 33640 + 1 * 73834 + 1 * 22670 + 1 * 13686, subunits QoxA, QoxB, QoxC and QoxD, calculated from sequence of cDNA) [Bacillus subtilis]; 33640 Da (1 * 33640 + 1 * 73834 + 1 * 22670 + 1 * 13686, subunits QoxA, QoxB, QoxC and QoxD, calculated from sequence of cDNA) [Bacillus subtilis]; 36000 Da (1 * 36000 + 1 * 54000 + 1 * 20000 + 1 * 15000, subunits QoxA, QoxB, QoxC and QoxD, SDS-PAGE) [Bacillus subtilis]; 54000 Da (1 * 36000 + 1 * 54000 + 1 * 20000 + 1 * 15000, subunits QoxA, QoxB, QoxC and QoxD, SDS-PAGE) [Bacillus subtilis]; 73834 Da (1 * 33640 + 1 * 73834 + 1 * 22670 + 1 * 13686, subunits QoxA, QoxB, QoxC and QoxD, calculated from sequence of cDNA) [Bacillus subtilis]; 144000 Da (calculated from sequence of cDNA) [Bacillus subtilis]
Names used: menaquinol oxidase (aa3-600) [Bacillus subtilis]; Qox [Bacillus subtilis]

Mattatall, N.R.; Cameron, L.M.; Hill, B.C. Transient-state reduction and steady-state kinetic studies of menaquinol oxidase from Bacillus subtilis, cytochrome aa3-600 nm. Spectroscopic characterization of the steady-state species (2001), Biochemistry, 40, 13331-13341.
Organisms: Bacillus subtilis
Substrates and products: 2 2,3-dimethyl-1,4-naphthoquinol + O2 + n H+[side 1] -> 2 2,3-dimethyl-1,4-naphthoquinone + 2 H2O + n H+[side 2]
Cofactors: heme (cytochrome aa3-600 contains cytochrome a and cytochrome a3)
Metals and ions: copper (cytochrome aa3-600 contains CuB)
KM: 0.3 mM for 2,3-dimethyl-1,4-naphthoquinone (in phosphate buffer, pH 6.5, containing 0.5 mg/ml lauryl maltoside, temperature not specified in the publication)
kcat: 65 s-1 for 2,3-dimethyl-1,4-naphthoquinone (in phosphate buffer, pH 6.5, containing 0.5 mg/ml lauryl maltoside, temperature not specified in the publication)
Purification: Ni2+-chelating-Sepharose column chromatography
Names used: cytochrome aa3-600; menaquinol oxidase

Powers, L.; Lauraeus, M.; Reddy, K.S.; Chance, B.; Wikstroem, M. Structure of the binuclear heme iron-copper site in the quinol-oxidizing cytochrome aa3 from Bacillus subtilis (1994), Biochim. Biophys. Acta, 1183, 504-512.
Organisms: Bacillus subtilis
Cofactors: heme (the enzyme contains a binuclear heme iron-copper site)
Metals and ions: copper (the enzyme contains a binuclear heme iron-copper site with only one copper CuB, while the Cu A center is lacking)
Localisation: membrane
Names used: cytochrome aa3

Winstedt, L.; Frankenberg, L.; Hederstedt, L.; von Wachenfeldt, C. Enterococcus faecalis V583 contains a cytochrome bd-type respiratory oxidase (2000), J. Bacteriol., 182, 3863-3866.
Organisms: Enterococcus faecalis
Localisation: membrane
Source tissue: culture condition:heme-grown cell
Cloning: expressed in Bacillus subtilis strain LUW20
Names used: cytochrome bd terminal oxidase; cytochrome bd-type respiratory oxidase

Winstedt, L.; von Wachenfeldt, C. Terminal oxidases of Bacillus subtilis strain 168: one quinol oxidase, cytochrome aa3 or cytochrome bd, is required for aerobic growth (2000), J. Bacteriol., 182, 6557-6564.
Organisms: Bacillus subtilis, Bacillus subtilis 168
Cofactors: heme [Bacillus subtilis]
Metals and ions: Cu2+ (contains copper) [Bacillus subtilis]
Function: physiological function (cytochrome aa3 is the most important terminal oxidase contributing to proton motive force generation in exponentially growing cells) [Bacillus subtilis]
Names used: cytochrome aa3 [Bacillus subtilis]

Lauraeus, M.; Wikstroem, M. The terminal quinol oxidases of Bacillus subtilis have different energy conservation properties (1993), J. Biol. Chem., 268, 11470-11473.
Organisms: Bacillus subtilis, Bacillus subtilis 168
Substrates and products: menaquinol + O2 -> menaquinone + H2O [Bacillus subtilis, Bacillus subtilis 168]; cytochrome aa3-600 is a proton-pumping terminal oxidase [Bacillus subtilis, Bacillus subtilis 168]
Inhibitors (-): cyanide (the enzyme is easily inhibited by cyanide) [Bacillus subtilis]
Function: physiological function (cytochrome aas-600 is the major terminal oxidase in lopgh ase cells) [Bacillus subtilis]
Localisation: membrane [Bacillus subtilis]
Names used: cytochrome aa3-600 [Bacillus subtilis]

Yi, S.M.; Narasimhulu, K.V.; Samoilova, R.I.; Gennis, R.B.; Dikanov, S.A. Characterization of the semiquinone radical stabilized by the cytochrome aa3-600 menaquinol oxidase of Bacillus subtilis (2010), J. Biol. Chem., 285, 18241-18251.
Organisms: Bacillus subtilis
Natural substrates and products: menaquinol + O2 -> menaquinone + H2O (cyt aa3-600 is strictly a menaquinol oxidase)
Substrates and products: 2 2,3-dimethyl-1,4-naphthoquinol + O2 + n H+[side 1] -> 2 2,3-dimethyl-1,4-naphthoquinone + 2 H2O + n H+[side 2]
Cofactors: heme (cytochrome aa3-600 is a member of the heme-copper superfamily of oxygen reductases)
Metals and ions: Cu2+ (cytochrome aa3-600 is a member of the heme-copper superfamily of oxygen reductases)
kcat: 61 s-1 for 2,3-dimethyl-1,4-naphthoquinone (in 50 mM Tris, pH 7.0, at 25°C)
Cloning: expressed in Bacillus subtilis strain LUW143 lacking both the aa3-600 menaquinol oxidase and caa3-type cytochrome c oxidase
Purification: Ni-NTA column chromatography, 1.25 equivalents of menaquinone-7 co-purify with the enzyme
Names used: cyt aa3-600; cytochrome aa3-600 menaquinol oxidase

Moebius, K.; Arias-Cartin, R.; Breckau, D.; Haennig, A.L.; Riedmann, K.; Biedendieck, R.; Schroeder, S.; Becher, D.; Magalon, A.; Moser, J.; Jahn, M.; Jahn, D. Heme biosynthesis is coupled to electron transport chains for energy generation (2010), Proc. Natl. Acad. Sci. USA, 107, 10436-10441.
Organisms: Escherichia coli
Function: metabolism (the FMN enzyme protoporphyrinogen IX oxidase (HemG) of Escherichia coli abstracts six electrons from its substrate and transfers them via ubiquinone, cytochrome bo3 and cytochrome bd oxidase to oxygen. Under anaerobic conditions electrons are transferred via menaquinone, fumarate and nitrate reductase. Cyo, Cyd and Nar contribute to the proton motive force that drives ATP formation. oxygen-dependent cytochrome oxidases, cytochrome bo3 (Cyo) and cytochrome bd (Cyd) oxidase, sustain up to 67% (Cyd) and 78% (Cyo) of HemG activity in the absence of ubiquinone, indicating a tight association of the quinones with the enzyme complexes during preparation)
Names used: Cyd oxidase; cytochrome bd oxidase

Bossis, F.; De Grassi, A.; Palese, L.L.; Pierri, C.L. Prediction of high- and low-affinity quinol-analogue-binding sites in the aa3 and bo3 terminal oxidases from Bacillus subtilis and Escherichia coli (2014), Biochem. J., 461, 305-314 .
Organisms: Bacillus subtilis
Natural substrates and products: menaquinol + O2 -> menaquinone + H2O
Names used: menaquinol:O2 oxidoreductase; QOx.aa3

Yi, S.M.; Taguchi, A.T.; Samoilova, R.I.; OMalley, P.J.; Gennis, R.B.; Dikanov, S.A. Plasticity in the high affinity menaquinone binding site of the cytochrome aa3-600 menaquinol oxidase from Bacillus subtilis (2015), Biochemistry, 54, 5030-5044 .
Organisms: Bacillus subtilis, Bacillus subtilis 1A1
Natural substrates and products: menaquinol + O2 -> menaquinone + H2O [Bacillus subtilis, Bacillus subtilis 1A1]
Substrates and products: dimethylnitrosamine + O2 -> ? [Bacillus subtilis, Bacillus subtilis 1A1]
KM: 0.055 mM for dimethylnitrosamine (mutant enzyme R70H, at pH 6.8 and 25°C) [Bacillus subtilis]; 0.089 mM for dimethylnitrosamine (wild type enzyme, at pH 6.8 and 25°C) [Bacillus subtilis]
kcat: 180 s-1 for dimethylnitrosamine (wild type enzyme, at pH 6.8 and 25°C) [Bacillus subtilis]; 227 s-1 for dimethylnitrosamine (mutant enzyme R70H, at pH 6.8 and 25°C) [Bacillus subtilis]
Variants: R70H (the mutant shows reduced activity compared to the wild type enzyme) [Bacillus subtilis]
Cloning: expressed in Escherichia coli XL10-Gold cells [Bacillus subtilis]
Names used: cyt aa3-600 [Bacillus subtilis]; cytochrome aa3-600 menaquinol oxidase [Bacillus subtilis]

Corbett, D.; Goldrick, M.; Fernandes, V.E.; Davidge, K.; Poole, R.K.; Andrew, P.W.; Cavet, J.; Roberts, I.S. Listeria monocytogenes has both a bd-type and an aa3-type terminal oxidase which allow growth in different oxygen levels and both are important in infection (2017), Infect. Immun., 85, e00354-17 .
Organisms: Listeria monocytogenes
Natural substrates and products: menaquinol + O2 -> menaquinone + H2O
Function: physiological function (the enzyme is important during murine infection)
Names used: cytochrome aa3-type menaquinol oxidase; QoxAB

Gartner, P. Characterization of a quinole-oxidase activity in crude extracts of Thermoplasma acidophilum and isolation of an 18-kDa cytochrome (1991), Eur. J. Biochem., 200, 215-222 .
Organisms: Thermoplasma acidophilum
Natural substrates and products: thermoplasmaquinol + O2 + H+[side 1] -> thermoplasmaquinone + H2O + H+[side 2] (likely candidate to the physiological electron donor)
Substrates and products: 2,3-dimethylnaphthohydroquinone + O2 + H+[side 1] -> ?; menadione + O2 + H+[side 1] -> ?; menaquinol-4 + O2 + H+[side 1] -> menaquinone-4 + H2O + H+[side 2] (menaquinols are oxidized at 6-12fold higher rates than ubiquinols); ubiquinol-1 + O2 + H+[side 1] -> ubiquinone-1 + H2O + H+[side 2]; ubiquinol-10 + O2 + H+[side 1] -> ubiquinone-10 + H2O + H+[side 2] (menaquinols are oxidized at 6-12fold higher rates than ubiquinols. However, because of the greater tendency for autoxidation of menaquinols, ubiquinol is a more convenient substrate for the enzyme assay); ubiquinol-6 + O2 + H+[side 1] -> ubiquinone-6 + H2O + H+[side 2]
Cofactors: cytochrome (cytochrome-o-type quinol oxidase)
Inhibitors (-): 2-hydroxy-3-undecyl-1,4-naphthoquinone (0.01 mM, 20% inhibition); 2n-heptyl-4-hydroxyquinoline N-oxide (most potent inhibitor); asolectin; Lipid (addition of total lipids from Thermoplasma acidophilum decreases activity); antimycin A, myxothiazol, methyl 3-methoxy-2-(2-styrylphenyl) propenate and stigmatellin (at concentration up to 0.030 mM) and Zn2+ at a concentration up to 1 mM, do not inhibit
Ki: 0.00015 mM for 2n-heptyl-4-hydroxyquinoline N-oxide (pH 5.4, 50°C)
KM: 0.018 mM for ubiquinol-10 (pH 5.4, 50°C)
Localisation: membrane
Subunits: oligomer (12-16 * 14000, SDS-PAGE)
Molecular weight: 150000 Da (gel filtration)
pH optimum: 5.4
Temperature optimum: 50 °C
Stability: addition of total lipids from Thermoplasma acidophilum increases stability; asolectin from soya beans decreases stability; stability is lowered by the presence of detergent
Names used: Q10H2 oxidase

Moosa, A.; Lamprecht, D.A.; Arora, K.; Barry, C.E.; Boshoff, H.I.M.; Ioerger, T.R.; Steyn, A.J.C.; Mizrahi, V.; Warner, D.F. Susceptibility of Mycobacterium tuberculosis cytochrome bd oxidase mutants to compounds targeting the terminal respiratory oxidase, cytochrome c (2017), Antimicrob. Agents Chemother., 61, e01338 .
Organisms: Mycobacterium tuberculosis, Mycobacterium tuberculosis H37Rv
Protein: cydA (L7N662), cydB (O06139) (L7N662 i.e. subunit cydA, O06139 i.e. subunit cydB) [Mycobacterium tuberculosis, Mycobacterium tuberculosis H37Rv]
Function: physiological function (mutants lacking subunits cydA and cydAB are hypersusceptible to compounds targeting the mycobacterial bc1 menaquinol cytochrome c oxidoreductase and exhibit bioenergetic profiles indistinguishable from strains deficient in the ABC-type transporter, CydDC, predicted to be essential for cytochrome bd assembly) [Mycobacterium tuberculosis]

Pankratova, G.; Leech, D.; Gorton, L.; Hederstedt, L. Extracellular electron transfer by the gram-positive bacterium Enterococcus faecalis (2018), Biochemistry, 57, 4597-4603 .
Organisms: Enterococcus faecalis
Substrates and products: 2 demethylmenaquinol + O2 + n H+[side 1] -> 2 demethylmenaquinone + 2 H2O + n H+[side 2]
Function: physiological function (demethylmenaquinol in the respiratory chain in the bacterial cytoplasmic membrane is crucial for the extracellular electron transfer. Heme proteins are not involved, and cytochrome bd oxidase activity attenuates extracellular electron transfer)
Names used: cytochrome bd

Corbett, D.; Goldrick, M.; Fernandes, V.E.; Davidge, K.; Poole, R.K.; Andrew, P.W.; Cavet, J.; Roberts, I.S. Listeria monocytogenes has both a bd-type and an aa3 -type terminal oxidase which allow growth in different oxygen levels and both are important in infection (2017), Infect. Immun., 85, e00354 .
Organisms: Listeria monocytogenes serotype 1/2a, Listeria monocytogenes serotype 1/2a ATCC BAA-679
Protein: qoxA (Q8YAV0), qoxB (Q8YAU9) (Q8YAV0 i.e. subunit qoxA, Q8YAU9 i.e. subunit qoxB) [Listeria monocytogenes serotype 1/2a, Listeria monocytogenes serotype 1/2a ATCC BAA-679]
Function: physiological function (both cytochrome bd-type CydAB, EDC 7.1.1.7, and cytochrome aa3-type menaquinol QoxAB oxidase, EC 7.1.1.5, are used for respiration under different oxygen tensions. Possession of both terminal oxidases is important in infection. In air, the CydAB bd-type oxidase is essential for aerobic respiration and intracellular replication, and cydAB mutants are highly attenuated in mice. At 1% O2 (vol/vol), both oxidases are functional, and the presence of either is sufficient for aerobic respiration and intracellular replication. At 0.2% O2 (vol/vol), both oxidases are necessary for maximum growth) [Listeria monocytogenes serotype 1/2a]

Safarian, S.; Rajendran, C.; Mueller, H.; Preu, J.; Langer, J.D.; Ovchinnikov, S.; Hirose, T.; Kusumoto, T.; Sakamoto, J.; Michel, H. Structure of a bd oxidase indicates similar mechanisms for membrane-integrated oxygen reductases (2016), Science, 352, 583-586 .
Organisms: Geobacillus thermodenitrificans, Geobacillus thermodenitrificans NG80-2
Protein: GTNG_0518 (A4IKP6), GTNG_0519 (A4IKP7) (A4IKP6 i.e. subunit A, A4IKP7 i.e. subunit B) [Geobacillus thermodenitrificans, Geobacillus thermodenitrificans NG80-2]
Cofactors: heme (three hemes, found in a triangular arrangement. Heme d is present as a cis-heme d hydroxychlorin gamma-spirolactone. Molecular oxygen may access heme d laterally from the alkyl chain interface with the membrane over a short distance. Oxygen dissolved in the membrane could rapidly bind to heme d without traveling through any tunnel-like protein cavity) [Geobacillus thermodenitrificans]
Crystal structure: crystals diffract anisotropically to 3.1 to 4 A resolutions. Presence of 19 transmembrane helices in a nearly oval arrangement when viewed down to the membrane [Geobacillus thermodenitrificans]